Regulon: Fur regulon
Species: Xylella fastidiosa 9a5c
Database: RegPrecise 3
Biological process: Iron homeostasis
Effector: Iron ion, (Fe2+)
Regulator family: FUR
Regulator locus tag: XF2344
Regulog: Fur - Xanthomonadales
Regulator type: Transcription factor
Regulation mode: repressor (activator)
Size: 10 genes in 5 operons
Method: comparative genomics reconstruction; positions are relative to the first gene's start codon

Regulated operons:
Operon feoA-feoB-XF0934
  Site: TATTGAGAACGATTCTTGTCA at -34 (score 4.7)
  feoA (XF0932): Ferrous iron transport protein A
  feoB (XF0933): Ferrous iron transport protein B
  XF0934: conserved hypothetical protein
Operon COG1272
  Site: AAATGCGAATTATTCGCGGTT at -37 (score 5.1)
  COG1272 (XF0175): Predicted membrane protein hemolysin III homolog
Operon bfr
  Site: TAATGAGCACGATTTTCGTTC at -78 (score 4.9)
  bfr (XF0395): Bacterioferritin
Operon bfd
  Site: AATTGACATTCATTCTCATCT at -64 (score 5.4)
  bfd (XF0394): Bacterioferritin-associated ferredoxin
Operon fhuA-piuC-pepSY-COG3656
  Site: TATTGAAAATCATTCTCCTTT at -112 (score 5.6)
  fhuA (XF0599): Ferrichrome-iron receptor, TonB-dependent
  piuC (XF0598): Iron-uptake factor PiuC
  pepSY (XF0597): putative transmembrane PepSY family protein
  COG3656 (XF0596): Predicted periplasmic protein
